Organism: Clostridium tetani E88
Source: RegPrecise 3
Regulator type: RNA regulatory element
Size: 1 genes in 1 operons
Method: comparative genomics reconstruction; positions are relative to the first gene's start codon

Regulated operons:
- atcL. Element: TACTATATAAAGGGG... at -368 (score 58.8). Genes: atcL (CTC00664): Calcium-transporting ATPase (EC 3.6.3.8).

Regulon: yybP-ykoY regulon
Regulator family: RF00080
Regulog: yybP-ykoY - Clostridiaceae
